Enzyme class EC 1.7.7.-: Oxidoreductases > Acting on other nitrogenous compounds as donors > With an iron-sulfur protein as acceptor

Members:

- EC 1.7.7.1: ferredoxin--nitrite reductase. 6 oxidized [2Fe-2S]-[ferredoxin] + NH4(+) + 2 H2O = nitrite + 6 reduced [2Fe-2S]-[ferredoxin] + 8 H(+)
- EC 1.7.7.2: ferredoxin--nitrate reductase. nitrite + 2 oxidized [2Fe-2S]-[ferredoxin] + H2O = nitrate + 2 reduced [2Fe-2S]-[ferredoxin] + 2 H(+)
